E3 ubiquitin ligase: Fbxo4 (F-box protein 4)
Species: Mus musculus
Database: UbiBrowser, known E3 ligase substrates
Description: E3 family: F-box

Substrates (1):
- Ccnd1 (cyclin D1): PMID 22199232
